Vaccenoyl-Lipid (cpd36716) in ModelSEED biochemistry

formula C18H33OR, charge 0; SMILES *C(=O)CCCCCCCCC/C=C\CCCCCC

Synonyms: a [glycerolipid]-(5Z)-dodec-5-enoate; a [glycerolipid]-vaccenate; a [phospholipid]-cis-vaccenate

MetaCyc 5Z-dodec-5-enoyl-Lipid, Phospholipid-cis-vaccenate, Vaccenoyl-Lipid

Consumed in:
- S-Adenosyl-L-methionine + Vaccenoyl-Lipid <=> S-Adenosyl-homocysteine + H+ + E-11-methyl-12-octadec-12-enoate-lipid (rxn45622)
- Vaccenoyl-Lipid <=> a [phospholipid]-trans-vaccenate (rxn59135)